CHMP4A (chromatin modifying protein 4A)
Signalling relations curated in SPIKE. Organism: Homo sapiens.

- Interacts with: ATP6V0D1 (IP) [PMID 16713569]; SYT17 (Y2H) [PMID 17145710]; STAMBP (Y2H) [PMID 17711858]; DAB2IP [PMID 17350572]; USP54 [PMID 19302785]; PDCD6IP (IP) [PMID 16189514]